Pathway figure: PARP Side of the Nucleus: Molecular Actions, Physiological Outcomes, and Clinical Targets
Paper: The PARP Side of the Nucleus: Molecular Actions, Physiological Outcomes, and Clinical Targets. Raga Krishnakumar, et al. Mol Cell. ;39(1):8-24. PMC2923840, F4

Caption: Chemical structures of NAD+, PAR, and metabolites. The enzymes that catalyze the synthesis of NAD+ in the mammalian salvage pathway are shown. The enzymatic actions of PARP, PARG, (ADP-ribosyl) protein hydrolase, and (ADP-ribosyl) protein lyase are also indicated.
